hif1al (ZFIN:ZDB-GENE-040426-1315)
Organism: Danio rerio
Type: Gene Ontology causal activity model

Annotated activities:
- hif1al has beta-catenin binding [PMID 26765566]
- hif1al acts causally upstream of or within eye development [PMID 26765566]
- hif1al acts causally upstream of or within regulation of DNA-templated transcription [PMID 24613356]
- hif1al acts causally upstream of or within neuron apoptotic process [PMID 19123687]
- hif1al acts causally upstream of or within response to hypoxia [PMID 24613356]
- hif1al acts causally upstream of or within response to activity [PMID 21343420]
- hif1al has transcription cis-regulatory region binding [PMID 24613356]
Other statements:
- hif1al (part of beta-catenin-TCF complex) [PMID 26765566]